S-adenosyl-L-methionine salvage I (MetaCyc pathway; reactions matched in BKMS-react)

1. S-adenosyl-L-homocysteine + H2O = S-(5-deoxy-D-ribos-5-yl)-L-homocysteine + adenine
   enzyme: methylthioadenosine nucleosidase (EC 3.2.2.16) [Arabidopsis thaliana MTN1]; aminodeoxyfutalosine nucleosidase (EC 3.2.2.30); adenosylhomocysteine nucleosidase (EC 3.2.2.9) [Escherichia coli K-12 mtnN; Arabidopsis thaliana MTN2; Bacillus subtilis subsp. subtilis str. 168 mtnN]
   note: natural substrates
   ids: KEGG R00194; MetaCyc ADENOSYLHOMOCYSTEINE-NUCLEOSIDASE-RXN; SABIO-RK 740; BRENDA BR19231
2. 5-methyltetrahydropteroyltri-L-glutamate + L-homocysteine = tetrahydropteroyltri-L-glutamate + L-methionine
   enzyme: methionine synthase (EC 2.1.1.13) [Homo sapiens MTR; Mus musculus Mtr; Escherichia coli K-12 metH]; 5-methyltetrahydropteroyltriglutamate-homocysteine S-methyltransferase (EC 2.1.1.14) [Saccharomyces cerevisiae S288C MET6; Escherichia coli K-12 metE; Arabidopsis thaliana MS1, MS2, MS3; Bacillus subtilis subsp. subtilis str. 168 metE]
   note: natural substrates
   ids: KEGG R04405; MetaCyc HOMOCYSMET-RXN; BRENDA BR40568
3. S-(5-deoxy-D-ribos-5-yl)-L-homocysteine = L-homocysteine + (4S)-4,5-dihydroxypentan-2,3-dione
   enzyme: S-ribosylhomocysteine lyase (EC 4.4.1.21) [Escherichia coli K-12 luxS; Bacillus subtilis subsp. subtilis str. 168 luxS]
   note: natural substrates
   ids: KEGG R01291; MetaCyc RIBOSYLHOMOCYSTEINASE-RXN; SABIO-RK 6873; BRENDA BR48539,BS371157
4. ATP + L-methionine + H2O = phosphate + diphosphate + S-adenosyl-L-methionine
   enzyme: methionine adenosyltransferase (EC 2.5.1.6) [Homo sapiens MAT1A, MAT2A; Mus musculus Mat1a, Mat2a; Saccharomyces cerevisiae S288C SAM1, SAM2; Escherichia coli K-12 metK; Arabidopsis thaliana SAM1, SAM2, METK3, METK4; Bacillus subtilis subsp. subtilis str. 168 metK]
   note: possibly intermediate (triphosphate, see [CPD:C00536]); natural substrates
   ids: KEGG R00177; MetaCyc S-ADENMETSYN-RXN; SABIO-RK 96; BRENDA BR47590
Gene names in square brackets are Swiss-Prot proteins with that EC number.